Organism: Shewanella sp. (strain ANA-3)

Sub-pathway: 2-hydroxy-3-oxobutyl phosphate from D-ribulose 5-phosphate
Step 1 of 1: 3,4-dihydroxy-2-butanone 4-phosphate synthase, gene ribB (Shewana3_0134), UniProt A0KRF9, EC 4.1.99.12
  D-ribulose 5-phosphate = (2S)-2-hydroxy-3-oxobutyl phosphate + formate + H(+) [RHEA:18457]
  Cofactors: Mg(2+), Mn(2+)
  Evidence for the pathway: by sequence model

Sub-pathway: 5-amino-6-(D-ribitylamino)uracil from GTP
Step 1 of 4: GTP cyclohydrolase-2, gene ribA (Shewana3_2600), UniProt A0KYF8, EC 3.5.4.25
  GTP + 4 H2O = 2,5-diamino-6-hydroxy-4-(5-phosphoribosylamino)-pyrimidine + formate + 2 phosphate + 3 H(+) [RHEA:23704]
  Cofactors: Zn(2+)
  Evidence for the pathway: by sequence model

Pathway: riboflavin biosynthesis (cofactor biosynthesis) in Shewanella sp. (strain ANA-3).
